Causal activity model. Organism: Danio rerio.

1. nuclear receptor activity, enabled by rxrab [direct assay: PMID 7565671]
   input: 9-cis-retinoic acid [PMID 7565671]
2. nuclear receptor activity, enabled by rxrga [direct assay: PMID 7565671]
   input: 9-cis-retinoic acid [PMID 7565671]
3. nuclear receptor activity, enabled by ar [direct assay: PMID 18469035]
   input: 11-oxotestosterone [PMID 18469035]
4. nuclear receptor activity, enabled by vdra [direct assay: PMID 25279795]
   input: calcitriol [PMID 25279795]
5. nuclear receptor activity, enabled by vdrb [direct assay: PMID 25279795]
   input: calcitriol [PMID 25279795]
6. nuclear receptor activity, enabled by esr1 [direct assay: PMID 25106122]
   input: 17beta-estradiol [PMID 25106122]
7. nuclear receptor activity, enabled by esr2b [direct assay: PMID 25106122]
   input: 17beta-estradiol [PMID 25106122]
8. nuclear receptor activity, enabled by esr2a [direct assay: PMID 25106122]
   input: 17beta-estradiol [PMID 25106122]
9. nuclear receptor activity, enabled by thraa [direct assay: PMID 17583703]
   input: 3,3',5-triiodo-L-thyronine [PMID 17583703]
10. nuclear receptor activity, enabled by thrb [direct assay: PMID 17583703]
   input: 3,3',5-triiodo-L-thyronine [PMID 17583703]
Other statements:
- 17beta-estradiol
- esr1
- esr2a
- esr2b
- nuclear receptor activity

Gene products: ar, esr1, esr2a, esr2b, rxrab, rxrga, thraa, thrb, vdra, vdrb

Model: ZFIN Ticket-go-ontology-16540